2-(2-amino-3-methoxyphenyl)-4H-1-benzopyran-4-one (part 1 of 4)
Rattus norvegicus, Comparative Toxicogenomics Database, MeSH C093973

2-(2-amino-3-methoxyphenyl)-4H-1-benzopyran-4-one results in decreased expression of protein:
- Ccn2, Col1a1 (PMID 17965732)
- Egfr, Pdgfrb (PMID 18332871)
- Bcl2 (PMID 26472149)
- Cat (PMID 22427991)
- Nppa (PMID 10727428)

2-(2-amino-3-methoxyphenyl)-4H-1-benzopyran-4-one results in decreased expression of mRNA:
- Ccn2, Col1a1 (PMID 17965732)
- Egfr, Pdgfrb (PMID 18332871)
- Fos, Jun (PMID 11053056)
- Igfbp1 (PMID 16236254)

2-(2-amino-3-methoxyphenyl)-4H-1-benzopyran-4-one results in decreased activity of protein:
- Areg (PMID 12589827)
- Cyp1a1 (PMID 16901605)
- Fgf20 (PMID 12704805)
- Map2k1 (PMID 12663507)
- Mapk3 (PMID 12608646)
- Ngf (PMID 9733710)

2-(2-amino-3-methoxyphenyl)-4H-1-benzopyran-4-one results in increased expression of protein:
- Cdkn1a (PMID 22427991)
- Gsta2 (PMID 12663507)
- Pparg (PMID 17372590)

2-(2-amino-3-methoxyphenyl)-4H-1-benzopyran-4-one results in decreased phosphorylation of protein:
- Mapk1 (PMID 12904460)
- Mapk3 (PMID 16046226)
- Mbp (PMID 11512036)

2-(2-amino-3-methoxyphenyl)-4H-1-benzopyran-4-one results in increased expression of mRNA:
- Gsta2 (PMID 12663507)
- Pparg (PMID 17372590)

2-(2-amino-3-methoxyphenyl)-4H-1-benzopyran-4-one results in increased cleavage of protein:
- Casp3 (PMID 26472149)

2-(2-amino-3-methoxyphenyl)-4H-1-benzopyran-4-one results in decreased secretion of protein:
- Gast (PMID 19208342)

2-(2-amino-3-methoxyphenyl)-4H-1-benzopyran-4-one affects the activity of protein:
- Igf1 (PMID 11548882)

2-(2-amino-3-methoxyphenyl)-4H-1-benzopyran-4-one results in decreased expression of protein modified form:
- Mapk1 (PMID 12904460)

2-(2-amino-3-methoxyphenyl)-4H-1-benzopyran-4-one results in increased phosphorylation of protein:
- Mbp (PMID 9822662)

2-(2-amino-3-methoxyphenyl)-4H-1-benzopyran-4-one results in decreased susceptibility to protein:
- Ucn (PMID 20237592)

Interactions in context:
- 2-(2-amino-3-methoxyphenyl)-4H-1-benzopyran-4-one inhibits the reaction [2-(1-carboxy-2-(3-(3,5-dichlorobenzyl)-3H-imidazol-4-yl)ethylamino)-4-methylpentanoic acid inhibits the reaction [ACE2 protein inhibits the reaction [Lipopolysaccharides results in increased expression of IL1B protein]]] (PMID 27302421)
- 2-(2-amino-3-methoxyphenyl)-4H-1-benzopyran-4-one inhibits the reaction [2-(1-carboxy-2-(3-(3,5-dichlorobenzyl)-3H-imidazol-4-yl)ethylamino)-4-methylpentanoic acid inhibits the reaction [ACE2 protein inhibits the reaction [Lipopolysaccharides results in increased expression of TNF protein]]] (PMID 27302421)
- 2-(2-amino-3-methoxyphenyl)-4H-1-benzopyran-4-one inhibits the reaction [7-Ala-angiotensin (1-7) inhibits the reaction [ACE2 protein inhibits the reaction [Lipopolysaccharides results in increased expression of IL1B protein]]] (PMID 27302421)
- 2-(2-amino-3-methoxyphenyl)-4H-1-benzopyran-4-one inhibits the reaction [7-Ala-angiotensin (1-7) inhibits the reaction [ACE2 protein inhibits the reaction [Lipopolysaccharides results in increased expression of TNF protein]]] (PMID 27302421)
- 2-(2-amino-3-methoxyphenyl)-4H-1-benzopyran-4-one inhibits the reaction [7-Ala-angiotensin (1-7) inhibits the reaction [ACE2 protein results in decreased susceptibility to Lipopolysaccharides]] (PMID 27302421)
- 2-(2-amino-3-methoxyphenyl)-4H-1-benzopyran-4-one inhibits the reaction [Tetradecanoylphorbol Acetate results in increased activity of ACO1 protein] (PMID 10889193)
- 2-(2-amino-3-methoxyphenyl)-4H-1-benzopyran-4-one promotes the reaction [EGF protein results in decreased activity of ACO1 protein] (PMID 10889193)
- 2-(2-amino-3-methoxyphenyl)-4H-1-benzopyran-4-one promotes the reaction [TRH protein results in decreased activity of ACO1 protein] (PMID 10889193)
- 2-(2-amino-3-methoxyphenyl)-4H-1-benzopyran-4-one inhibits the reaction [AGT protein modified form results in increased expression of SERPINE1 mRNA] (PMID 12409145)
- 2-(2-amino-3-methoxyphenyl)-4H-1-benzopyran-4-one inhibits the reaction [AGT protein results in increased degradation of SYP protein] (PMID 18487452)
- 2-(2-amino-3-methoxyphenyl)-4H-1-benzopyran-4-one inhibits the reaction [AGT protein results in increased expression of ENG protein] (PMID 15539634)
- 2-(2-amino-3-methoxyphenyl)-4H-1-benzopyran-4-one inhibits the reaction [AGT protein results in increased expression of NPPA mRNA] (PMID 10727428)
- 2-(2-amino-3-methoxyphenyl)-4H-1-benzopyran-4-one inhibits the reaction [AGT protein results in increased expression of NPPA protein] (PMID 10727428)
- 2-(2-amino-3-methoxyphenyl)-4H-1-benzopyran-4-one inhibits the reaction [AGT protein results in increased expression of POSTN mRNA] (PMID 15121739, 17485602)
- 2-(2-amino-3-methoxyphenyl)-4H-1-benzopyran-4-one inhibits the reaction [AGT protein results in increased phosphorylation of KLF5 protein] (PMID 25874449)
- 2-(2-amino-3-methoxyphenyl)-4H-1-benzopyran-4-one inhibits the reaction [AGT protein results in increased phosphorylation of MAPK1 protein] (PMID 15539634)
- 2-(2-amino-3-methoxyphenyl)-4H-1-benzopyran-4-one inhibits the reaction [bisphenol A results in increased expression of AGT mRNA] (PMID 30677511)
- 2-(2-amino-3-methoxyphenyl)-4H-1-benzopyran-4-one inhibits the reaction [bisphenol A results in increased expression of AGT protein] (PMID 30677511)
- 2-(2-amino-3-methoxyphenyl)-4H-1-benzopyran-4-one inhibits the reaction [PTHLH protein results in increased expression of AGT protein] (PMID 15728788)
- 2-(2-amino-3-methoxyphenyl)-4H-1-benzopyran-4-one inhibits the reaction [Tetrachlorodibenzodioxin binds to AHR protein] (PMID 9495809)
- 2-(2-amino-3-methoxyphenyl)-4H-1-benzopyran-4-one inhibits the reaction [T-2 Toxin results in decreased expression of AKNA mRNA] (PMID 29079362)
- [2-(2-amino-3-methoxyphenyl)-4H-1-benzopyran-4-one co-treated with Tretinoin] results in decreased phosphorylation of AKT1 protein (PMID 25203460)
- 2-(2-amino-3-methoxyphenyl)-4H-1-benzopyran-4-one inhibits the reaction [Sevoflurane results in increased phosphorylation of AKT1 protein] (PMID 19881297)
- 2-(2-amino-3-methoxyphenyl)-4H-1-benzopyran-4-one inhibits the reaction [Quercetin results in increased expression of ALPL protein] (PMID 26053266)
- 2-(2-amino-3-methoxyphenyl)-4H-1-benzopyran-4-one inhibits the reaction [Quercetin results in increased expression of ANGPT1 mRNA] (PMID 26053266)
- 2-(2-amino-3-methoxyphenyl)-4H-1-benzopyran-4-one inhibits the reaction [Trimetazidine inhibits the reaction [Paclitaxel results in increased expression of ATF3 protein]] (PMID 35662665)
- 2-(2-amino-3-methoxyphenyl)-4H-1-benzopyran-4-one inhibits the reaction [Doxorubicin results in decreased expression of ATP2A2 mRNA] (PMID 10625299)
- 2-(2-amino-3-methoxyphenyl)-4H-1-benzopyran-4-one promotes the reaction [Particulate Matter results in decreased expression of BCL2 protein] (PMID 26472149)
- 2-(2-amino-3-methoxyphenyl)-4H-1-benzopyran-4-one inhibits the reaction [BDNF protein results in increased phosphorylation of CREB1 protein] (PMID 14622123)
- 2-(2-amino-3-methoxyphenyl)-4H-1-benzopyran-4-one inhibits the reaction [Arsenic Trioxide results in decreased expression of BGLAP] (PMID 24531206)
- 2-(2-amino-3-methoxyphenyl)-4H-1-benzopyran-4-one inhibits the reaction [cobaltous chloride results in increased expression of BGLAP protein] (PMID 31472278)
- 2-(2-amino-3-methoxyphenyl)-4H-1-benzopyran-4-one inhibits the reaction [Quercetin results in increased expression of BGLAP mRNA] (PMID 26053266)
- 2-(2-amino-3-methoxyphenyl)-4H-1-benzopyran-4-one inhibits the reaction [Quercetin results in increased expression of BGLAP protein] (PMID 26136938)
- [pyrazolanthrone co-treated with SB 203580 co-treated with 2-(2-amino-3-methoxyphenyl)-4H-1-benzopyran-4-one] inhibits the reaction [Quercetin results in increased expression of BGLAP protein] (PMID 26136938)
- 2-(2-amino-3-methoxyphenyl)-4H-1-benzopyran-4-one inhibits the reaction [Arsenic Trioxide results in decreased expression of BMP2] (PMID 24531206)
- 2-(2-amino-3-methoxyphenyl)-4H-1-benzopyran-4-one inhibits the reaction [Quercetin results in increased expression of BMP2 mRNA] (PMID 26053266, 26136938)
- 2-(2-amino-3-methoxyphenyl)-4H-1-benzopyran-4-one inhibits the reaction [Telmisartan results in decreased expression of CACNA1G mRNA] (PMID 19292980)
- 2-(2-amino-3-methoxyphenyl)-4H-1-benzopyran-4-one inhibits the reaction [Telmisartan results in decreased expression of CACNA1H mRNA] (PMID 19292980)
- 2-(2-amino-3-methoxyphenyl)-4H-1-benzopyran-4-one inhibits the reaction [NGF protein results in increased expression of CALCA mRNA] (PMID 12574409)
- 2-(2-amino-3-methoxyphenyl)-4H-1-benzopyran-4-one affects the reaction [[gastrodin co-treated with rhyncophylline] affects the reaction [1-Methyl-4-phenylpyridinium affects the expression of CASP3 mRNA]] (PMID 33645131)
- [2-(2-amino-3-methoxyphenyl)-4H-1-benzopyran-4-one co-treated with Sirolimus] inhibits the reaction [Cadmium Chloride results in increased cleavage of CASP3 protein] (PMID 26046303)
- 2-(2-amino-3-methoxyphenyl)-4H-1-benzopyran-4-one inhibits the reaction [Arsenic Trioxide results in increased expression of CASP3 protein] (PMID 28391263)
- 2-(2-amino-3-methoxyphenyl)-4H-1-benzopyran-4-one inhibits the reaction [Cadmium Chloride results in increased cleavage of CASP3 protein] (PMID 26046303)
- 2-(2-amino-3-methoxyphenyl)-4H-1-benzopyran-4-one inhibits the reaction [Carmustine results in increased activity of and results in increased cleavage of CASP3 protein] (PMID 21600974)
- 2-(2-amino-3-methoxyphenyl)-4H-1-benzopyran-4-one inhibits the reaction [Doxorubicin results in increased activity of CASP3 protein] (PMID 18775851, 22155320)
- 2-(2-amino-3-methoxyphenyl)-4H-1-benzopyran-4-one inhibits the reaction [Doxorubicin results in increased expression of CASP3 protein modified form] (PMID 29087013)
- 2-(2-amino-3-methoxyphenyl)-4H-1-benzopyran-4-one inhibits the reaction [Hexachlorobenzene results in increased activity of CASP3 protein] (PMID 23708402)
- 2-(2-amino-3-methoxyphenyl)-4H-1-benzopyran-4-one inhibits the reaction [naringin inhibits the reaction [[Oxygen deficiency co-treated with Oxygen] results in increased cleavage of and results in increased activity of CASP3 protein]] (PMID 25773745)
- 2-(2-amino-3-methoxyphenyl)-4H-1-benzopyran-4-one inhibits the reaction [Quercetin inhibits the reaction [Hydrogen Peroxide results in increased activity of CASP3 protein]] (PMID 17045724)
- 2-(2-amino-3-methoxyphenyl)-4H-1-benzopyran-4-one inhibits the reaction [Trimetazidine inhibits the reaction [Paclitaxel results in increased activity of CASP3 protein]] (PMID 35662665)
- 2-(2-amino-3-methoxyphenyl)-4H-1-benzopyran-4-one promotes the reaction [Cadmium Chloride results in increased cleavage of CASP3 protein] (PMID 19233221)
- 2-(2-amino-3-methoxyphenyl)-4H-1-benzopyran-4-one promotes the reaction [Particulate Matter results in increased cleavage of CASP3 protein] (PMID 26472149)
- [Excitatory Amino Acid Agents co-treated with 2-(2-amino-3-methoxyphenyl)-4H-1-benzopyran-4-one] results in increased activity of CASP3 protein (PMID 21858143)
- 2-(2-amino-3-methoxyphenyl)-4H-1-benzopyran-4-one inhibits the reaction [2,4,5,2',4',5'-hexachlorobiphenyl results in decreased activity of CASP9 protein] (PMID 24726520)
- 2-(2-amino-3-methoxyphenyl)-4H-1-benzopyran-4-one inhibits the reaction [FGF10 protein inhibits the reaction [Asbestos results in increased activity of CASP9 protein]] (PMID 15618436)
- 2-(2-amino-3-methoxyphenyl)-4H-1-benzopyran-4-one inhibits the reaction [PDGFB protein promotes the reaction [Nickel analog results in increased expression of CCL2 mRNA]] (PMID 22700867)
- 2-(2-amino-3-methoxyphenyl)-4H-1-benzopyran-4-one inhibits the reaction [PDGFB protein promotes the reaction [Nickel analog results in increased expression of CCL2 protein]] (PMID 22700867)
- 2-(2-amino-3-methoxyphenyl)-4H-1-benzopyran-4-one inhibits the reaction [Acetaldehyde results in increased expression of CCND1 mRNA] (PMID 14636436, 18234639)
- 2-(2-amino-3-methoxyphenyl)-4H-1-benzopyran-4-one inhibits the reaction [Phenylephrine results in increased expression of CCND1 protein] (PMID 12163013)
- 2-(2-amino-3-methoxyphenyl)-4H-1-benzopyran-4-one inhibits the reaction [TSC2 protein mutant form results in increased expression of CCND1 protein] (PMID 21813464)
- 2-(2-amino-3-methoxyphenyl)-4H-1-benzopyran-4-one promotes the reaction [Epinephrine results in increased expression of CCND1 protein] (PMID 17680988)
- 2-(2-amino-3-methoxyphenyl)-4H-1-benzopyran-4-one inhibits the reaction [Phenylephrine results in increased expression of CCND3 protein] (PMID 12163013)
- 2-(2-amino-3-methoxyphenyl)-4H-1-benzopyran-4-one inhibits the reaction [naringin results in decreased expression of CDK2 protein] (PMID 18951945)
- 2-(2-amino-3-methoxyphenyl)-4H-1-benzopyran-4-one inhibits the reaction [Acetaldehyde results in increased expression of CDK4 mRNA] (PMID 14636436, 18234639)
- 2-(2-amino-3-methoxyphenyl)-4H-1-benzopyran-4-one inhibits the reaction [naringin results in decreased expression of CDK4 protein] (PMID 18951945)
- 2-(2-amino-3-methoxyphenyl)-4H-1-benzopyran-4-one inhibits the reaction [[sodium arsenite co-treated with lead acetate co-treated with Cadmium Chloride] results in increased phosphorylation of CDK5 protein] (PMID 24481447)
- 2-(2-amino-3-methoxyphenyl)-4H-1-benzopyran-4-one inhibits the reaction [Troglitazone results in increased phosphorylation of CDK5 protein] (PMID 24481447)
- 2-(2-amino-3-methoxyphenyl)-4H-1-benzopyran-4-one inhibits the reaction [naringin results in increased expression of CDKN1A protein] (PMID 18951945)
- 2-(2-amino-3-methoxyphenyl)-4H-1-benzopyran-4-one results in increased localization of and results in increased activity of CEBPB protein (PMID 12663507)
- 2-(2-amino-3-methoxyphenyl)-4H-1-benzopyran-4-one inhibits the reaction [CLDN2 protein results in increased expression of IL1B mRNA] (PMID 15350541)
- 2-(2-amino-3-methoxyphenyl)-4H-1-benzopyran-4-one inhibits the reaction [CLDN2 protein results in increased expression of IL1B protein] (PMID 15350541)
- 2-(2-amino-3-methoxyphenyl)-4H-1-benzopyran-4-one inhibits the reaction [bisphenol A results in increased expression of COL1A1 mRNA] (PMID 27025157)
- 2-(2-amino-3-methoxyphenyl)-4H-1-benzopyran-4-one inhibits the reaction [Quercetin results in increased expression of COL1A1 mRNA] (PMID 26053266)
- 2-(2-amino-3-methoxyphenyl)-4H-1-benzopyran-4-one inhibits the reaction [cobaltous chloride results in increased expression of COL1A2 mRNA] (PMID 31472278)
- 2-(2-amino-3-methoxyphenyl)-4H-1-benzopyran-4-one inhibits the reaction [cobaltous chloride results in increased expression of COL1A2 protein] (PMID 31472278)
- 2-(2-amino-3-methoxyphenyl)-4H-1-benzopyran-4-one inhibits the reaction [bisphenol A results in increased expression of COL3A1 mRNA] (PMID 27025157)
- 2-(2-amino-3-methoxyphenyl)-4H-1-benzopyran-4-one inhibits the reaction [Capsaicin results in increased phosphorylation of CREB1 protein] (PMID 15385614)
- 2-(2-amino-3-methoxyphenyl)-4H-1-benzopyran-4-one inhibits the reaction [cobaltous chloride results in increased phosphorylation of and results in increased activity of CREB1 protein] (PMID 18375950)
- 2-(2-amino-3-methoxyphenyl)-4H-1-benzopyran-4-one inhibits the reaction [Curcumin inhibits the reaction [sodium arsenite results in decreased phosphorylation of CREB1 protein]] (PMID 29723552)
- 2-(2-amino-3-methoxyphenyl)-4H-1-benzopyran-4-one inhibits the reaction [Vitamin A results in increased phosphorylation of CREB1 protein] (PMID 16510265)
- 2-(2-amino-3-methoxyphenyl)-4H-1-benzopyran-4-one inhibits the reaction [Lipopolysaccharides results in increased expression of CRH mRNA] (PMID 21959975)
- 2-(2-amino-3-methoxyphenyl)-4H-1-benzopyran-4-one inhibits the reaction [Lipopolysaccharides results in increased expression of CRH protein] (PMID 21959975)
- 2-(2-amino-3-methoxyphenyl)-4H-1-benzopyran-4-one inhibits the reaction [PDGFB protein promotes the reaction [Nickel analog results in increased expression of CXCL10 mRNA]] (PMID 22700867)
- 2-(2-amino-3-methoxyphenyl)-4H-1-benzopyran-4-one inhibits the reaction [PDGFB protein promotes the reaction [Nickel analog results in increased expression of CXCL10 protein]] (PMID 22700867)
- 2-(2-amino-3-methoxyphenyl)-4H-1-benzopyran-4-one inhibits the reaction [bisphenol A results in increased expression of and results in increased activity of CYP19A1 protein] (PMID 20096755)
- 2-(2-amino-3-methoxyphenyl)-4H-1-benzopyran-4-one inhibits the reaction [Tetrachlorodibenzodioxin results in increased activity of CYP1A1 protein] (PMID 16901605)
- 2-(2-amino-3-methoxyphenyl)-4H-1-benzopyran-4-one inhibits the reaction [Tetrachlorodibenzodioxin results in increased expression of CYP1A1 mRNA] (PMID 16901605)
- 2-(2-amino-3-methoxyphenyl)-4H-1-benzopyran-4-one inhibits the reaction [Tetrachlorodibenzodioxin results in increased expression of CYP1A1 protein] (PMID 16901605)
- 2-(2-amino-3-methoxyphenyl)-4H-1-benzopyran-4-one inhibits the reaction [Doxorubicin results in increased expression of EDN1 mRNA] (PMID 17974986)
- 2-(2-amino-3-methoxyphenyl)-4H-1-benzopyran-4-one inhibits the reaction [EDN1 protein results in increased expression of HOMER1 mRNA alternative form] (PMID 16786172)
- 2-(2-amino-3-methoxyphenyl)-4H-1-benzopyran-4-one inhibits the reaction [EDN1 protein results in increased expression of JUN mRNA] (PMID 12169099)
- 2-(2-amino-3-methoxyphenyl)-4H-1-benzopyran-4-one inhibits the reaction [EDN1 protein results in increased phosphorylation of JUN protein] (PMID 12169099)
- 2-(2-amino-3-methoxyphenyl)-4H-1-benzopyran-4-one inhibits the reaction [Particulate Matter results in increased susceptibility to EDN1 protein] (PMID 20561571)
- 2-(2-amino-3-methoxyphenyl)-4H-1-benzopyran-4-one inhibits the reaction [Particulate Matter results in increased expression of EDNRA mRNA] (PMID 20561571)
- 2-(2-amino-3-methoxyphenyl)-4H-1-benzopyran-4-one inhibits the reaction [Particulate Matter results in increased expression of EDNRA protein] (PMID 20561571)
- 2-(2-amino-3-methoxyphenyl)-4H-1-benzopyran-4-one inhibits the reaction [Dimethyl Sulfoxide results in increased expression of EDNRB mRNA] (PMID 20561571)
- 2-(2-amino-3-methoxyphenyl)-4H-1-benzopyran-4-one inhibits the reaction [Dimethyl Sulfoxide results in increased expression of EDNRB protein] (PMID 20561571)
- 2-(2-amino-3-methoxyphenyl)-4H-1-benzopyran-4-one inhibits the reaction [Particulate Matter promotes the reaction [Dimethyl Sulfoxide results in increased expression of EDNRB mRNA]] (PMID 20561571)
- 2-(2-amino-3-methoxyphenyl)-4H-1-benzopyran-4-one inhibits the reaction [Particulate Matter promotes the reaction [Dimethyl Sulfoxide results in increased expression of EDNRB protein]] (PMID 20561571)
- 2-(2-amino-3-methoxyphenyl)-4H-1-benzopyran-4-one inhibits the reaction [Particulate Matter results in increased expression of EDNRB mRNA] (PMID 20561571)
- 2-(2-amino-3-methoxyphenyl)-4H-1-benzopyran-4-one inhibits the reaction [Particulate Matter results in increased expression of EDNRB protein] (PMID 20561571)
- 2-(2-amino-3-methoxyphenyl)-4H-1-benzopyran-4-one inhibits the reaction [Smoke results in increased expression of EDNRB protein] (PMID 18718921)
- 2-(2-amino-3-methoxyphenyl)-4H-1-benzopyran-4-one inhibits the reaction [EGF protein results in decreased expression of UCP1 mRNA] (PMID 11742803)
- 2-(2-amino-3-methoxyphenyl)-4H-1-benzopyran-4-one promotes the reaction [EGF protein results in decreased activity of IREB2 protein] (PMID 10889193)
- 2-(2-amino-3-methoxyphenyl)-4H-1-benzopyran-4-one inhibits the reaction [astragaloside VI results in increased expression of and results in increased phosphorylation of EGFR protein] (PMID 30088176)
- 2-(2-amino-3-methoxyphenyl)-4H-1-benzopyran-4-one inhibits the reaction [Doxorubicin results in increased expression of EGR1 mRNA] (PMID 10625299)
- 2-(2-amino-3-methoxyphenyl)-4H-1-benzopyran-4-one affects the reaction [TSC2 protein mutant form results in increased expression of EIF4EBP1 protein modified form] (PMID 21813464)
- 2-(2-amino-3-methoxyphenyl)-4H-1-benzopyran-4-one inhibits the reaction [Phenylephrine results in increased expression of ELK1 mRNA] (PMID 10900171)
- 2-(2-amino-3-methoxyphenyl)-4H-1-benzopyran-4-one inhibits the reaction [Phenylephrine results in increased expression of EP300 mRNA] (PMID 11705990)
- 2-(2-amino-3-methoxyphenyl)-4H-1-benzopyran-4-one inhibits the reaction [FGF1 protein results in increased expression of POSTN mRNA] (PMID 15121739)
- 2-(2-amino-3-methoxyphenyl)-4H-1-benzopyran-4-one inhibits the reaction [FGF1 protein results in increased expression of SPP1 mRNA] (PMID 15121739)
- 2-(2-amino-3-methoxyphenyl)-4H-1-benzopyran-4-one promotes the reaction [FGF1 protein results in increased expression of UCP1 mRNA] (PMID 11742803)
- 2-(2-amino-3-methoxyphenyl)-4H-1-benzopyran-4-one promotes the reaction [FGF2 protein results in increased expression of UCP1 mRNA] (PMID 11742803)
- 2-(2-amino-3-methoxyphenyl)-4H-1-benzopyran-4-one inhibits the reaction [FGF20 protein results in increased phosphorylation of MAPK1 protein] (PMID 12704805)
- 2-(2-amino-3-methoxyphenyl)-4H-1-benzopyran-4-one inhibits the reaction [FGF20 protein results in increased phosphorylation of MAPK3 protein] (PMID 12704805)
- 2-(2-amino-3-methoxyphenyl)-4H-1-benzopyran-4-one inhibits the reaction [Glucose results in increased expression of FN1 mRNA] (PMID 16572112, 31838053)
- 2-(2-amino-3-methoxyphenyl)-4H-1-benzopyran-4-one inhibits the reaction [[sphingosine 1-phosphate co-treated with Glucose] results in increased expression of FN1 protein] (PMID 22406263)
- 2-(2-amino-3-methoxyphenyl)-4H-1-benzopyran-4-one inhibits the reaction [15-deoxy-delta(12,14)-prostaglandin J2 results in increased expression of FOS mRNA] (PMID 11687581)
- 2-(2-amino-3-methoxyphenyl)-4H-1-benzopyran-4-one inhibits the reaction [Cadmium Chloride results in increased expression of FOS mRNA] (PMID 10637132, 9417049, 9650640)
- 2-(2-amino-3-methoxyphenyl)-4H-1-benzopyran-4-one inhibits the reaction [Hydrogen Peroxide results in increased expression of FOS protein] (PMID 10972672)
- 2-(2-amino-3-methoxyphenyl)-4H-1-benzopyran-4-one inhibits the reaction [Morphine results in increased expression of FOS protein] (PMID 22258905)
- 2-(2-amino-3-methoxyphenyl)-4H-1-benzopyran-4-one inhibits the reaction [Norepinephrine results in increased expression of FOS mRNA] (PMID 19225867)
- 2-(2-amino-3-methoxyphenyl)-4H-1-benzopyran-4-one inhibits the reaction [Phenylephrine results in increased expression of FOS mRNA] (PMID 10900171)
- 2-(2-amino-3-methoxyphenyl)-4H-1-benzopyran-4-one inhibits the reaction [Manganese results in increased phosphorylation of FOXO3 protein] (PMID 24787138)
- 2-(2-amino-3-methoxyphenyl)-4H-1-benzopyran-4-one inhibits the reaction [FSHB protein results in increased phosphorylation of TSC2 protein] (PMID 17510244)
- 2-(2-amino-3-methoxyphenyl)-4H-1-benzopyran-4-one inhibits the reaction [Cadmium Chloride results in increased expression of G6PD mRNA] (PMID 12717738)
- 2-(2-amino-3-methoxyphenyl)-4H-1-benzopyran-4-one inhibits the reaction [Phenylephrine results in increased activity of GATA4 protein] (PMID 10788492)
- 2-(2-amino-3-methoxyphenyl)-4H-1-benzopyran-4-one inhibits the reaction [Phenylephrine results in increased phosphorylation of GATA4 protein] (PMID 10788492)
- 2-(2-amino-3-methoxyphenyl)-4H-1-benzopyran-4-one inhibits the reaction [naringin results in increased expression of GCLC protein] (PMID 25773745)
- 2-(2-amino-3-methoxyphenyl)-4H-1-benzopyran-4-one inhibits the reaction [diphenylditelluride results in increased phosphorylation of GFAP protein] (PMID 21879721)
- 2-(2-amino-3-methoxyphenyl)-4H-1-benzopyran-4-one inhibits the reaction [4-hydroxy-2-nonenal results in increased expression of GGT1 mRNA] (PMID 16195535)
- 2-(2-amino-3-methoxyphenyl)-4H-1-benzopyran-4-one inhibits the reaction [deoxynivalenol results in decreased expression of GH1 mRNA] (PMID 26141394)
- 2-(2-amino-3-methoxyphenyl)-4H-1-benzopyran-4-one inhibits the reaction [deoxynivalenol results in decreased expression of GH1 protein] (PMID 26141394)
- 2-(2-amino-3-methoxyphenyl)-4H-1-benzopyran-4-one inhibits the reaction [T-2 Toxin results in decreased expression of GH1 mRNA] (PMID 29079362)
- 2-(2-amino-3-methoxyphenyl)-4H-1-benzopyran-4-one affects the reaction [bromoxynil octanoate results in decreased activity of GJA1 protein] (PMID 20510257)
- 2-(2-amino-3-methoxyphenyl)-4H-1-benzopyran-4-one affects the reaction [ioxynil analog results in decreased activity of GJA1 protein] (PMID 20510257)
- 2-(2-amino-3-methoxyphenyl)-4H-1-benzopyran-4-one inhibits the reaction [Hexachlorocyclohexane results in increased phosphorylation of GJA1 protein] (PMID 15194225)
- 2-(2-amino-3-methoxyphenyl)-4H-1-benzopyran-4-one inhibits the reaction [ioxynil analog affects the phosphorylation of GJA1 protein] (PMID 20510257)
- 2-(2-amino-3-methoxyphenyl)-4H-1-benzopyran-4-one inhibits the reaction [lead acetate results in decreased expression of GJA1 protein] (PMID 26926986)
- 2-(2-amino-3-methoxyphenyl)-4H-1-benzopyran-4-one inhibits the reaction [muconaldehyde results in increased phosphorylation of GJA1 protein] (PMID 15690152)
- 2-(2-amino-3-methoxyphenyl)-4H-1-benzopyran-4-one inhibits the reaction [Phenylephrine results in increased expression of GJA1 mRNA] (PMID 18445782)
